Causal activity model. Organism: Schizosaccharomyces pombe.

1. phosphatidic acid transfer activity, enabled by ERMES complex (made of gem1, mdm10, mdm12, mdm34, mmm1)
   input: phospholipid (located in endoplasmic reticulum membrane)
   occurs in: mitochondria-associated endoplasmic reticulum membrane contact site
   part of: intermembrane phospholipid transfer
   provides input for step 2 (pls1 phospholipid scramblase activity)

2. phospholipid scramblase activity, enabled by pls1 [GO_REF:0000033]
   occurs in: mitochondrion [PMID 16823372]
   output: phospholipid (located in mitochondrial outer membrane)
   part of: mitochondrial membrane organization [GO_REF:0000051]

3. phosphatidic acid transfer activity, enabled by mdm35
   phospholipid (located in mitochondrial outer membrane) => phospholipid (located in mitochondrial inner membrane) [GO_REF:0000033]
   occurs in: mitochondrial intermembrane space
   part of: intermembrane phospholipid transfer

4. phosphatidic acid transfer activity, enabled by ups2 [GO_REF:0000033]
   phospholipid (located in mitochondrial outer membrane) => phospholipid (located in mitochondrial inner membrane) [GO_REF:0000033]
   occurs in: mitochondrial intermembrane space [GO_REF:0000033]
   part of: intermembrane phospholipid transfer

5. phosphatidic acid transfer activity, enabled by ups1 [GO_REF:0000033]
   phospholipid (located in mitochondrial outer membrane) => phospholipid (located in mitochondrial inner membrane) [GO_REF:0000033]
   occurs in: mitochondrial intermembrane space [GO_REF:0000033]
   part of: intermembrane phospholipid transfer

Gene products: gem1, mdm10, mdm12, mdm34, mdm35, mmm1, pls1, ups1, ups2

Model: phospholipid transport (GO:0015914) (ER/mitochondrion)
replaced [ERMES complex -- has output --> phospholipid in mitochondrial outer membrane -- input of --> pls1] with [ERMES complex -- provides input for --> pls1] for joining with phosphatidylethanolamine biosynthesis.